microRNA: hsa-miR-941
Species: Homo sapiens
Database: DIANA-TarBase

Experimentally supported targets (21):
APLP2, ARMC7, DCAF12, FN1, GFPT1, GIPC1, ILF2, LMNTD2, LNPEP, MRPS22, PFN1, PLEC, RAC1, RPS6KA3, SAR1A, SERINC3, SPEN, SSRP1, USP4, XPC, ZNF431
